CCT8P1 (Homo sapiens): relations recorded in Comparative Toxicogenomics Database

CCT8P1 is affected by 2,3,7,8-tetrachlorodibenzodioxine [PMID 29704546]; CH-223191 [PMID 29704546]; benzo[a]pyrene [PMID 32234424]; crocidolite asbestos [PMID 29523930].